Regulon: IolR regulon
Organism: Thermotoga maritima MSB8
Source: RegPrecise 3
Regulator type: Transcription factor
Regulation mode: repressor
Size: 6 genes in 1 operons
Method: comparative genomics reconstruction; positions are relative to the first gene's start codon
Biological process: Inositol utilization
Regulator family: ROK
Regulator locus tag: TM0411
Regulog: IolR - Thermotogales

Regulated operons:
- iolR-iolM-iolN-iolG-iolK-iolO. Site: GTTGGTTAGTTAACGATAACAAA at -39 (score 6). Genes: iolR (TM0411): Regulator of myo-inositol utilization InoR, ROK family; iolM (TM0412): Inosose dehydrogenase; iolN (TM0413): Keto-inosose hydrolase; iolG (TM0414): Myo-inositol 2-dehydrogenase 1 (EC 1.1.1.18); iolK (TM0415): Novel inositol-related kinase, PfkB family (EC 2.7.1.12); iolO (TM0416): 5-keto-L-gluconate epimerase.
